Potential mechanism by which TSNGS alleviates the pathological process of RA
Total Saponins from Nigella glandulifera Seeds Ameliorate Adjuvant-Induced Rheumatoid Arthritis in Rats by Inhibition of an Inflammatory Response and Bone Erosion. Li Zeng, et al. Biomed Res Int. 2021;2021:6613527. PMC7864740, Figure 7

The potential mechanism by which TSNGS alleviates the pathological process of RA. TSNGS affected the inflammatory response by regulating anti-inflammatory and proinflammatory cytokines and suppressed bone erosion by activation of the OPG/RANKL pathway.
